Automatic matches of the figure's words to Homo sapiens gene names (unchecked): EPO, PC, AR
Automatic matches of the figure's words to Mus musculus gene names (unchecked): Epo, pc, Ar, nr

Caption: A diagram of post-exogenous pyruvate metabolic profile with NAD+ and senolytics in healthy aging. Administration of NAD+ and its precursors (NMN, NA, NR) increases NAD+ levels in tissues; senolytics inhibit cellular senescence. Exogenous pyruvate with cytosolic [H+] reduces to lactic acid (lactate + [H+]) by LDH, coupled NADH oxidation, increasing NAD+/NADH ratio and preserving glycolysis at G-3-PD step; pyruvate also inhibits the sorbitol pathway by declining AR activity, decreasing NAD+ consumption and restores the pentose phosphate pathway in cytosol, raising GSH/GSSG ratio. In addition, exogenous pyruvate stimulates PDH as well as PC activities and promotes the TCA cycle via the regulation with PDK and PDP besides the HIF-1-EPO pathway stimulation. NADH via the electron transport chain converts back to NAD+ + [H+] and produces ATP in mitochondria. Alternatively, exogenous pyruvate enhances energy metabolism and thus inhibits cellular senescence in addition to NAD+ restoration.,Abbreviations: [H+], hydrogen consumed; [H+], hydrogen produced; AR, aldose reductase; G-3-PD, glyceraldehyde-3-phosphate dehydrogenase; GSH/GSSG, glutathione (reduced/oxidized form); HIF-1/EPO, hypoxia inducible factor-1/erythropoietin pathway; LDH, lactate dehydrogenase; NA, niacin; NAD+/NADH, nicotinamide adenine dinucleotide (oxidized/reduced form); NAM, nicotinamide; NMN, nicotinamide mononucleotide; NR, nicotinamide riboside; PC, pyruvate carboxylase; PDH, pyruvate dehydrogenase; PDK, PDH kinase; PDP, PDH phosphatase; SD, sorbitol dehydrogenase.
Paper: NAD+, Senolytics, or Pyruvate for Healthy Aging?. Fang-Qiang Zhou. Nutr Metab Insights. 2021;14:11786388211053407. PMC8552375, F1
Pathway figure: NAD+, Senolytics, or Pyruvate for Healthy Aging?
